Relations of Homo sapiens FLG2 in Comparative Toxicogenomics Database, through Pathway Commons

FLG2 is affected by 2,3,7,8-tetrachlorodibenzodioxine [PMID 21835898, 23152189]; Arsenic [PMID 32525701]; all-trans-retinoic acid [PMID 25240866]; avobenzone [PMID 31016361]; benzo[a]pyrene [PMID 27901495]; bisphenol A [PMID 33376534]; hydroquinone [PMID 25240866]; sodium dodecyl sulfate [PMID 25240866]; valproic acid [PMID 29154799].